Possible Homo sapiens genes, matched automatically to the figure's text: FABP1, FOXO1, OGT, FAS, AIMP2, SIRT1, XBP1, PARP1, SIRT3

Caption: OGT contributes to the progression of NAFLD. (1) The phosphorylation of uridine increases UDP-GlcNAc levels, which is regulated by ChREBP and SREBP1C, modifying FAS by O-GlcNAcylation, and is later increased by an interaction with USP2A. Meanwhile, the increase in UDP-GlcNAc also modifies FOXO1 by O-GlcNAcylation, alters gluconeogenesis, i.e., the insulin pathway, and causes a decrease in FABP1, leading to the formation of NAFLD. In addition, the FAS inhibitor FXR, modified by O-GlcNAcylation, further inhibits the formation of NAFLD. (2) AIMP2 and PARP1 in aging fatty liver are associated with NAD+ levels. Higher levels of NAD+ increase the activity of SIRT1 and SIRT3, which can protect hepatocytes. (3) Excessive fat accumulation leads to the accumulation of ROS, triggers ER stress, and increases the expression of GFAT and OGT. XBP1 and FBPase are also involved in contributing to HBP-mediated inflammation. Of importance, curcumin and silibinin exert their anti-inflammatory effects by regulating the XBP1-related pathway as well as the expression of OGT
Paper: Biological Functions and Potential Therapeutic Significance of O-GlcNAcylation in Hepatic Cellular Stress and Liver Diseases. Zun Mao, et al. Cells. 2024 May;13(10). PMC11119800, F3
Pathway figure: OGT contributes to the progression of NAFLD
